Pathway figure: Artifact versus reality - How astrocytes contribute to synaptic events?
Paper: Artifact versus reality - How astrocytes contribute to synaptic events?. Maiken Nedergaard, et al. Glia. ;60(7):1013-1023. PMC3340515, F1

Caption: The model of the tripartite synapse is based on the observation that glutamate or GABA trigger Ca2+ increases in peri-synaptic glial processes in an mGlu1/5 receptor-dependent pathway (or by GABAB receptors in inhibitory synapses). In turn, the increase in astrocytic Ca2+ triggers vesicular gliotransmitters release, which modulates synaptic strength by binding to pre- and postsynaptic receptors. Six recent diagrams of the tripartite synapse illustrating that the tripartite synapse is viewed as the epicenter for neuron-glia signaling. A (), B (), C (), D () E (), F ().
